Type: chemical
Organism: Homo sapiens

Targets:
- [this chemical] down-regulates JAK2 by chemical inhibition. Other

Regulator: NVP-BSK805 dihydrochloride
Identifier: CID:57339395